solute carrier family 26, member 5
KEGG ortholog K14703
Symbol: SLC26A5, PRES

## Diseases
- Deafness, autosomal recessive (H00605)

## Functional classification
- KEGG Orthology (KO) > Brite Hierarchies > Protein families: signaling and cellular processes > Transporters
- Transporters > Solute carrier family (SLC) > SLC26: Multifunctional anion exchanger

## Genes in model organisms
- Homo sapiens (human): SLC26A5
- Mus musculus (house mouse): Slc26a5
- Rattus norvegicus (rat): Slc26a5
- Danio rerio (zebrafish): slc26a5

## Cross-references
- GO: 0008271
- TC: 2.A.53.2.5 2.A.53.2.9

## References
- Mount DB and Romero MF. The SLC26 gene family of multifunctional anion exchangers. Pflugers Arch 447:710-21 (2004) doi:10.1007/s00424-003-1090-3
